Organism: Streptococcus suis (strain SC84)

Sub-pathway: malonyl-CoA from acetyl-CoA
Step 1 of 1: Acetyl-coenzyme A carboxylase carboxyl transferase subunit beta, gene accD (SSUSC84_1623), UniProt C6GN01, EC 2.1.3.15
  N(6)-carboxybiotinyl-L-lysyl-[protein] + acetyl-CoA = N(6)-biotinyl-L-lysyl-[protein] + malonyl-CoA [RHEA:54728]
  Cofactors: Zn(2+)
  Location: Cytoplasm
  Function: Component of the acetyl coenzyme A carboxylase (ACC) complex. Biotin carboxylase (BC) catalyzes the carboxylation of biotin on its carrier protein (BCCP) and then the CO(2) group is transferred by the transcarboxylase to acetyl-CoA to form malonyl-CoA.
  Evidence for the pathway: by sequence model

Pathway: malonyl-CoA biosynthesis (lipid metabolism) in Streptococcus suis (strain SC84).
